Automatic matches of the figure's words to Homo sapiens gene names (unchecked): HBEGF, SERPINE1, FSTL3, SEMA3C, SFRP1, SPRY2, RHOB, POR, TPSAB1, ANKRD1, HSPA4, BCL2, GADD45B, SMAD3, MXD1, CDKN1A, SKIL, EGR1, FOS, PPARGC1A, ATF3, NR4A1, EYA1, CREB1, BTG2, ATF1, NAB2, DDIT3, MIDN, EGR2, CSRNP1, SERTAD1, GADD45A, NR4A3
Automatic matches of the figure's words to Mus musculus gene names (unchecked): Hbegf, Serpine1, Fstl3, Sema3c, Sfrp1, Spry2, Rhob, Por, Tpsab1, Ankrd1, Hspa4, Bcl2, Gadd45b, Smad3, Mxd1, Cdkn1a, Skil, Egr1, Fos, Ppargc1a, Atf3, Nr4a1, Eya1, Creb1, Btg2, Atf1, Nab2, Ddit3, Midn, Egr2, Csrnp1, Sertad1, Gadd45a, Nr4a3

Caption: Analysis of gene transcription in response to an acute bout of exercise identifies dysregulation of SMAD, CREB, and HDAC activity in LRT. RNA was extracted from the soleus muscles of rats under resting conditions or 3 h after an acute bout of treadmill running exercise. Genes that were significantly upregulated (red) or downregulated (blue) in response to exercise in LRT/HRT were identified using Affymetrix Rat ST 1.0 chips and analyzed using ingenuity pathway analysis (IPA; false discovery rate [FDR] = 5%, no fold-change filter). Transcription factor analysis in IPA clearly identified activation of SMAD3 (Z score = 2.3; P = 1.1 × 10–7) and CREB1 (Z score = 2.1; P = 6.7 × 10–6) target genes, whereas HDAC-regulated genes were inhibited (Z score = −2.8; P = 1.1 × 10–7) in response to exercise in LRT. Direct transcription factor/target gene relationships are indicated by solid arrows, and indirect relationships are indicated by broken arrows. No transcription factor enrichment was found in the HRT-regulated gene list, which was a set of entirely upregulated genes (n = 156, FDR = 5%, no fold-change filter) that bore no ontological or pathway overlap with the LRT dataset in IPA. n = 5–6 chips/group.
Paper: Resistance to Aerobic Exercise Training Causes Metabolic Dysfunction and Reveals Novel Exercise-Regulated Signaling Networks. Sarah J. Lessard, et al. Diabetes. 2013 Aug;62(8):2717-2727. PMC3717870, F4
Pathway figure: Analysis of gene transcription in response to an acute bout of exercise identifies dysregulation of SMAD, CREB, and HDAC activity in LRT
